# Cetiedil citrate (USAN)
KEGG drug D03450
Also called: Celsis (TN)

Properties
* Formula: C20H31NO2S. C6H8O7
* Exact mass: 541.2346
* Mol weight: 541.66

Efficacy
* Vasodilator (peripheral)

Classification
* Anatomical Therapeutic Chemical (ATC) classification > C CARDIOVASCULAR SYSTEM > C04 PERIPHERAL VASODILATORS > C04A PERIPHERAL VASODILATORS > C04AX Other peripheral vasodilators > C04AX26 Cetiedil

Comment
* ATC code: C04AX26
* Chemical structure group: DG00291

Cross-references
* CAS: 16286-69-4
* PubChem: 17397590
* LigandBox: D03450
* J-GLOBAL: J243.847J
